sphingoid base N-stearoyltransferase
EC 2.3.1.299
Class: Transferases > Acyltransferases > Transferring groups other than aminoacyl groups
Systematic name: stearoyl-CoA:sphingoid base N-stearoyltransferase
Also called: mammalian ceramide synthase 1; LASS1 (gene name); UOG1 (gene name); CERS1 (gene name)

Reaction
stearoyl-CoA + a sphingoid base = an N-(stearoyl)-sphingoid base + CoA

Reactions in KEGG
Acyl-CoA + Sphinganine <=> CoA + Dihydroceramide (R06517)
Acyl-CoA + Sphingosine <=> CoA + N-Acylsphingosine (R01496)

Substrates
stearoyl-CoA; sphingoid base

Products
N-(stearoyl)-sphingoid base; CoA

Pathways
Sphingolipid metabolism (map00600)
Metabolic pathways (map01100)

Comment
Mammals have six ceramide synthases that exhibit relatively strict specificity regarding the chain-length of their acyl-CoA substrates. Ceramide synthase 1 (CERS1) is structurally and functionally distinctive from all other CERS enzymes, and is specific for stearoyl-CoA as the acyl donor. It can use multiple sphingoid bases including sphinganine, sphingosine, and phytosphingosine.

Orthologs
sphingoid base N-stearoyltransferase (CERS1, LASS1, K04710): human CERS1, CERS3, CERS6, CERS2, CERS4, CERS5

History
EC 2.3.1.299 created 2019

References
Venkataraman K et al. Upstream of growth and differentiation factor 1 (uog1), a mammalian homolog of the yeast longevity assurance gene 1 (LAG1), regulates N-stearoyl-sphinganine (C18-(dihydro)ceramide) synthesis in a fumonisin B1-independent manner in mammalian cells. J Biol Chem 277:35642-9 (2002) PMID:12105227
Kim HJ et al. A fluorescent assay for ceramide synthase activity. J Lipid Res 53:1701-7 (2012) PMID:22661289
Wang Z et al. Overexpression of ceramide synthase 1 increases C18-ceramide and leads to lethal  autophagy in human glioma. Oncotarget 8:104022-104036 (2017) PMID:29262618
Turpin-Nolan SM et al. CerS1-Derived C18:0 Ceramide in Skeletal Muscle Promotes Obesity-Induced Insulin  Resistance. Cell Rep 26:1-10.e7 (2019) PMID:30605666
